Regulated entity: PRG2
Type: protein
Organism: Homo sapiens
Identifier: P13727
Protein name: Bone marrow proteoglycan

Curated causal relations that act on it:
1. EPX (Eosinophil peroxidase) up-regulates the activity of PRG2 by post translational modification.
  Evidence (PMID 18694936; Homo sapiens, eosinophil): Human eosinophils are bone marrow-derived, non-dividing granulocytes of the innate immune system, which store the highly cationic proteins eosinophil peroxidase (EPO), major basic protein (MBP), eosinophil-derived neurotoxin (EDN), and eosinophil cationic protein (ECP) in secondary granules. we demonstrated that Tyr nitration of the eosinophil granule proteins is exclusively mediated by EPO, in the presence of functional NADPH oxidase and minute amounts of NOx. EPO appears to nitrate itself via an autocatalytic mechanism.